Hedgehog signaling
Homo sapiens pathway, WikiPathways WP47
Classified as: Hedgehog signaling pathway

The Hedgehog family of proteins are signaling proteins that are crucial for a number of physiological processes including morphogenesis during development. In adult organisms, it is also involved in the regulation of theca cell development in growing follicles and in regulating the development and function of the somatic cells of the testis. Vertebrates are known to have 3 Hedgehog genes, which show different spatio-temporal expression patterns and perform specialized functions. These are - Desert hedgehog (Dhh), Indian hedgehog (Ihh), and Sonic hedgehog (Shh). The Patched (PTCH) proteins (Patched 1 and Patched 2 - PTCH1 and PTCH2) serve as receptors for the Hedgehog proteins. In the 'off' state, PTCH receptors inhibit the Smo protein by mechanism(s) which are still not understood completely. In this state, the Gli2/3 Zn-finger transcription factors are phosphorylated and processed in a proteasome-dependent manner to generate a transcriptionally repressor form. SUFU, a cytoplasmic protein, was also found to interact with all the three Gli proteins resulting in the repression of its transcriptional activity. In the 'Signaling cell', which is the cell which secretes the Hedgehog proteins, an active ligand is produced following processing of the precursor Hedgehog protein. This processing involves autocleavage by the catalytic domain and bi-lipidation (cholesterol moiety at C-terminus and palmitate at the N-terminus) of the Hedgehog protein. These active ligands travel to the 'responding cell' via interactions with glypicans and megalin. On the responding cell, the active ligand interacts with PATCHED 1 (PTCH1) and PATCHED 2 (PTCH2), which results in the activation and translocation of Smoothed (Smo) to the cilium(plasma membrane in Drosophila). Activation of Smo results in the inhibition of Gli proteolysis and the production of the transcriptional repressor form. This might also promote the formation of the transcription activator form of the protein. The G-protein coupled receptor kinase-2 enhances the association between β-arrestin 2 and Smo probably by phosphorylating Smo. The two proteins also mediates increased internalization of Smo in a clathrin- dependent process and increased Hedgehog signaling. Kif7, a Drosophila Costal2 (Cos2) homolog, is capable of interacting with the Gli proteins and is known to exert positive and negative effects on Hedgehog signaling. The Fused (Fu) homolog, which can form a complex with Kif7, Gli and and SuFu (similar to Drosophila Gli, Cos2, Su and SuFu) may also be involved in the regulation of this pathway.


Please access this pathway at NetSlim database.

If you use this pathway, please cite the following paper:
Kandasamy, K., Mohan, S. S., Raju, R., Keerthikumar, S., Kumar, G. S. S., Venugopal, A. K., Telikicherla, D., Navarro, J. D., Mathivanan, S., Pecquet, C., Gollapudi, S. K., Tattikota, S. G., Mohan, S., Padhukasahasram, H., Subbannayya, Y., Goel, R., Jacob, H. K. C., Zhong, J., Sekhar, R., Nanjappa, V., Balakrishnan, L., Subbaiah, R., Ramachandra, Y. L., Rahiman, B. A., Prasad, T. S. K., Lin, J., Houtman, J. C. D., Desiderio, S., Renauld, J., Constantinescu, S. N., Ohara, O., Hirano, T., Kubo, M., Singh, S., Khatri, P., Draghici, S., Bader, G. D., Sander, C., Leonard, W. J. and Pandey, A. (2010). NetPath: A public resource of curated signal transduction pathways.  Genome Biology . 11:R3.

Interactions (the order is not curated; it follows the arrows of the diagram):
1. PTCH2 -> SMO
2. SMO -> SMO (dashed line)
3. SMO -> ARRB2 (BMAL1)
4. SMO -> (GLI2, GLI1, GLI3) (dashed line)
5. PTCH1 -> SMO
6. ADRBK1 (GRK2) -> SMO
7. SUFU -> (GLI2, GLI1, GLI3)
8. SUFU -> SUFU (dashed line)
9. SUFU -> SAP18
10. SUFU -> (GLI1, GLI2, GLI3)
11. KIF7 -> (GLI2, GLI1, GLI3) ([19549984,19666503,19592253] have shown that N terminus end of Kif7 interacts with Gli2 by immunoprecipitation and western blotting in Cos7 cells and in NIH 3T3 cells.)
12. STK36 -> (GLI2, GLI1, GLI3)
13. (GLI2, GLI1, GLI3) -> (GLI1, GLI2, GLI3) (dashed line)
14. STK36 -> (GLI1, GLI2, GLI3)
15. IHH is linked to IHH
16. DHH is linked to DHH
17. GLI2 is linked to GLI2
18. GLI1 is linked to GLI1

Also drawn, without a connecting line: SIN3A

Genes and proteins (16): GRK2, IHH, GLI2, SHH, SAP18, SMO, STK36, GLI1, DHH, GLI3, SUFU, BMAL1, PTCH2, KIF7, PTCH1, SIN3A

Diagram labels: LEGEND; Protein; mRNA; Enzyme complex; Protein-protein interaction; Protein-protein dissociation; Leads to through unknown mechanism; Positive regulation of gene expression; Negative regulation of gene expression; Auto catalysis; Cilia; Acetylation; Deacetylation; Phosphorylation; Dephosphorylation; Endosomes; Sumoylation; Desumoylation; Ubiquitination; Deubiquitination; Methylation; Demethylation; Palmitoylation; Proteolytic cleavage; Inhibition; Transport; Induced catalysis; Translocation; Plasma membrane; Cytoplasm; Extracellular; Endosome; Endoplasmic reticulum; Golgi apparatus; Mitochondrion; Nucleus
References:
- Kandasamy K et al. (2010) NetPath: a public resource of curated signal transduction pathways. Genome Biol. PMID 20067622